1-hexadecanoylglycerone 3-phosphate + (9Z,12Z)-octadecadienoate = 1-(9Z,12Z)-octadecadienoylglycerone 3-phosphate + hexadecanoate
Rhea reaction RHEA:40755

Left side:
- 1-hexadecanoylglycerone 3-phosphate [1-palmitoylglycerone 3-phosphate(2−)]: CHEBI:58303; formula C19H35O7P, charge -2; SMILES CCCCCCCCCCCCCCCC(=O)OCC(=O)COP(=O)([O-])[O-]
- (9Z,12Z)-octadecadienoate [linoleate]: CHEBI:30245; formula C18H31O2, charge -1; SMILES CCCCC/C=C\C/C=C\CCCCCCCC(=O)[O-]
Right side:
- 1-(9Z,12Z)-octadecadienoylglycerone 3-phosphate [1-linoleoylglycerone 3-phosphate(2−)]: CHEBI:77493; formula C21H35O7P, charge -2; SMILES CCCCC/C=C\C/C=C\CCCCCCCC(=O)OCC(=O)COP(=O)([O-])[O-]
- hexadecanoate: CHEBI:7896; formula C16H31O2, charge -1; SMILES CCCCCCCCCCCCCCCC(=O)[O-]
Reaction SMILES (left to right): CCCCCCCCCCCCCCCC(=O)OCC(=O)COP(=O)([O-])[O-].CCCCC/C=C\C/C=C\CCCCCCCC(=O)[O-]>>CCCCC/C=C\C/C=C\CCCCCCCC(=O)OCC(=O)COP(=O)([O-])[O-].CCCCCCCCCCCCCCCC(=O)[O-]
Status: approved, chemically balanced.

Literature: PMID:836271
